A mathematical model

Component cell
  values: V = -84.1874 millivolt, R = 8314 joule per kilomole kelvin, T = 310 kelvin, F = 96485 coulomb per mole, stim_start = 10 ms, stim_end = 9e+06 ms, stim_period = 300 ms, stim_duration = 0.5 ms, stim_amplitude = -80 microA per microF
  I_st = {stim_amplitude if time >= stim_start and time <= stim_end and time - stim_start - floor((time - stim_start) / stim_period) * stim_period <= stim_duration; otherwise 0}
  dVdt = -(i_Na + i_Ca_L + i_Ca_T + i_Kr + i_Ks + i_K_Na + i_K1 + i_K_ATP + i_to + i_Kp + i_NaCa + i_p_Ca + i_Na_b + i_Ca_b + i_NaK + i_ns_Ca + I_st)
  d(V)/dtime = dVdt
Component fast_sodium_current
  values: g_Na = 16 milliS per microF
  E_Na = R * T / F * ln(Nao / Nai)
  i_Na = g_Na * m^3 * h * j * (V - E_Na)
Component fast_sodium_current_m_gate
  values: m = 0.00176916
  E0_m = V + 47.13
  alpha_m = 0.32 * E0_m / (1 - exp((-0.1) * E0_m))
  beta_m = 0.08 * exp((-V) / 11)
  d(m)/dtime = alpha_m * (1 - m) - beta_m * m
Component fast_sodium_current_h_gate
  values: h = 0.981795
  alpha_h = {0.135 * exp((80 + V) / (-6.8)) if V < -40; otherwise 0}
  beta_h = {3.56 * exp(0.079 * V) + 310000 * exp(0.35 * V) if V < -40; otherwise 1 / (0.13 * (1 + exp((V + 10.66) / (-11.1))))}
  d(h)/dtime = alpha_h * (1 - h) - beta_h * h
Component fast_sodium_current_j_gate
  values: j = 0.988105
  alpha_j = {(-(127140 * exp(0.2444 * V) + 3.474e-05 * exp((-0.04391) * V))) * (V + 37.78) / (1 + exp(0.311 * (V + 79.23))) if V < -40; otherwise 0}
  beta_j = {0.1212 * exp((-0.01052) * V) / (1 + exp((-0.1378) * (V + 40.14))) if V < -40; otherwise 0.3 * exp((-2.535e-07) * V) / (1 + exp((-0.1) * (V + 32)))}
  d(j)/dtime = alpha_j * (1 - j) - beta_j * j
Component L_type_Ca_channel
  values: gamma_Nai = 0.75, gamma_Nao = 0.75, gamma_Ki = 0.75, gamma_Ko = 0.75, gamma_Cai = 1, gamma_Cao = 0.341, P_Ca = 0.00054 litre per farad millisecond, P_Na = 6.75e-07 litre per farad millisecond, P_K = 1.93e-07 litre per farad millisecond
  I_CaCa = P_Ca * 2^2 * V * F^2 / (R * T) * (gamma_Cai * Cai * exp(2 * V * F / (R * T)) - gamma_Cao * Cao) / (exp(2 * V * F / (R * T)) - 1)
  I_CaNa = P_Na * 1^2 * V * F^2 / (R * T) * (gamma_Nai * Nai * exp(1 * V * F / (R * T)) - gamma_Nao * Nao) / (exp(1 * V * F / (R * T)) - 1)
  I_CaK = P_K * 1^2 * V * F^2 / (R * T) * (gamma_Ki * Ki * exp(1 * V * F / (R * T)) - gamma_Ko * Ko) / (exp(1 * V * F / (R * T)) - 1)
  i_CaCa = d * f * f_Ca * I_CaCa
  i_CaNa = d * f * f_Ca * I_CaNa
  i_CaK = d * f * f_Ca * I_CaK
  i_Ca_L = i_CaCa + i_CaK + i_CaNa
Component L_type_Ca_channel_d_gate
  values: d = 6.86848e-06
  E0_d = V + 10
  d_infinity = 1 / (1 + exp((-E0_d) / 6.24))
  tau_d = 1 * d_infinity * (1 - exp((-E0_d) / 6.24)) / (0.035 * E0_d)
  alpha_d = d_infinity / tau_d
  beta_d = (1 - d_infinity) / tau_d
  d(d)/dtime = alpha_d * (1 - d) - beta_d * d
Component L_type_Ca_channel_f_gate
  values: f = 0.983905
  f_infinity = 1 / (1 + exp((V + 32) / 8)) + 0.6 / (1 + exp((50 - V) / 20))
  tau_f = 1 / (0.0197 * exp(-(0.0337 * (V + 10))^2) + 0.02)
  alpha_f = f_infinity / tau_f
  beta_f = (1 - f_infinity) / tau_f
  d(f)/dtime = alpha_f * (1 - f) - beta_f * f
Component L_type_Ca_channel_f_Ca_gate
  values: Km_Ca = 0.0006 millimolar
  f_Ca = 1 / (1 + Cai / Km_Ca)
Component T_type_Ca_channel
  values: g_CaT = 0.056 milliS per microF
  i_Ca_T = g_CaT * b * b * g * (V - E_Ca)
Component T_type_Ca_channel_b_gate
  values: b = 0.0010724
  b_inf = 1 / (1 + exp((-(V + 50)) / 5))
  tau_b = 5 / (1.068 * exp((V + 16.3) / 30) + 1.068 * exp((-(V + 16.3)) / 30))
  d(b)/dtime = (b_inf - b) / tau_b
Component T_type_Ca_channel_g_gate
  values: g = 0.592189
  g_inf = 1 / (1 + exp((V + 61) / 5))
  tau_g = 5 / (0.015 * exp((-(V + 71.7)) / 83.3) + 0.015 * exp((V + 71.7) / 15.4))
  d(g)/dtime = (g_inf - g) / tau_g
Component rapid_delayed_rectifier_potassium_current
  values: G_Kr = 0.02614 milliS per microF
  g_Kr = G_Kr * sqrt(Ko / 5.4)
  Rect = 1 / (1 + exp((V + 9) / 22.4))
  i_Kr = g_Kr * xr * Rect * (V - E_K)
Component rapid_delayed_rectifier_potassium_current_xr_gate
  values: xr = 0.00680506
  xr_infinity = 1 / (1 + exp((-(V + 21.5)) / 7.5))
  tau_xr = 1 / (0.00138 * (V + 14.2) / (1 - exp((-0.123) * (V + 14.2))) + 0.00061 * (V + 38.9) / (exp(0.145 * (V + 38.9)) - 1))
  d(xr)/dtime = (xr_infinity - xr) / tau_xr
Component slow_delayed_rectifier_potassium_current
  values: G_Ks = 0.433 milliS per microF, PNaK = 0.01833
  E_Ks = R * T / F * ln((Ko + PNaK * Nao) / (Ki + PNaK * Nai))
  g_Ks = G_Ks * (1 + 0.6 / (1 + (3.8e-05 / Cai)^1.4))
  i_Ks = g_Ks * xs1 * xs2 * (V - E_Ks)
Component slow_delayed_rectifier_potassium_current_xs1_gate
  values: xs1 = 0.0534845
  xs1_infinity = 1 / (1 + exp((-(V - 1.5)) / 16.7))
  tau_xs1 = 1 / (7.19e-05 * (V + 30) / (1 - exp((-0.148) * (V + 30))) + 0.000131 * (V + 30) / (exp(0.0687 * (V + 30)) - 1))
  d(xs1)/dtime = (xs1_infinity - xs1) / tau_xs1
Component slow_delayed_rectifier_potassium_current_xs2_gate
  values: xs2 = 0.0915339
  xs2_infinity = 1 / (1 + exp((-(V - 1.5)) / 16.7))
  tau_xs2 = 4 / (7.19e-05 * (V + 30) / (1 - exp((-0.148) * (V + 30))) + 0.000131 * (V + 30) / (exp(0.0687 * (V + 30)) - 1))
  d(xs2)/dtime = (xs2_infinity - xs2) / tau_xs2
Component ATP_sensitive_potassium_current
  values: i_K_ATP_on = 1, nATP = 0.24, nicholsarea = 5e-05, ATPi = 3 millimolar, hATP = 2, kATP = 0.00025 millimolar
  g_K_ATP = i_K_ATP_on * 0.000193 / nicholsarea
  pATP = 1 / (1 + (ATPi / kATP)^hATP)
  GKbaraATP = g_K_ATP * pATP * (Ko / 4)^nATP
  i_K_ATP = GKbaraATP * (V - E_K)
Component transient_outward_current
  g_to = 0 * 0.5
  rvdv = exp(V / 100)
  i_to = g_to * zdv^3 * ydv * rvdv * (V - E_K)
Component transient_outward_current_zdv_gate
  values: zdv = 0.0153951
  alpha_zdv = 10 * exp((V - 40) / 25) / (1 + exp((V - 40) / 25))
  beta_zdv = 10 * exp((-(V + 90)) / 25) / (1 + exp((-(V + 90)) / 25))
  tau_zdv = 1 / (alpha_zdv + beta_zdv)
  zdv_ss = alpha_zdv / (alpha_zdv + beta_zdv)
  d(zdv)/dtime = (zdv_ss - zdv) / tau_zdv
Component transient_outward_current_ydv_gate
  values: ydv = 0.931914
  alpha_ydv = 0.015 / (1 + exp((V + 60) / 5))
  beta_ydv = 0.1 * exp((V + 25) / 5) / (1 + exp((V + 25) / 5))
  tau_ydv = 1 / (alpha_ydv + beta_ydv)
  ydv_ss = alpha_ydv / (alpha_ydv + beta_ydv)
  d(ydv)/dtime = (ydv_ss - ydv) / tau_ydv
Component time_independent_potassium_current
  values: G_K1 = 0.75 milliS per microF
  g_K1 = G_K1 * sqrt(Ko / 5.4)
  E_K = R * T / F * ln(Ko / Ki)
  i_K1 = g_K1 * K1_infinity * (V - E_K)
Component time_independent_potassium_current_K1_gate
  alpha_K1 = 1.02 / (1 + exp(0.2385 * (V - E_K - 59.215)))
  beta_K1 = 1 * (0.49124 * exp(0.08032 * (V - E_K + 5.476)) + exp(0.06175 * (V - E_K - 594.31))) / (1 + exp((-0.5143) * (V - E_K + 4.753)))
  K1_infinity = alpha_K1 / (alpha_K1 + beta_K1)
Component plateau_potassium_current
  values: g_Kp = 0.00552 milliS per microF
  Kp = 1 / (1 + exp((7.488 - V) / 5.98))
  i_Kp = g_Kp * Kp * (V - E_K)
Component sodium_activated_potassium_current
  values: g_K_Na = 0.12848 milliS per microF, nKNa = 2.8, kdKNa = 66 millimolar
  pona = 0.85 / (1 + (kdKNa / Nai)^nKNa)
  pov = 0.8 - 0.65 / (1 + exp((V + 125) / 15))
  i_K_Na = g_K_Na * pona * pov * (V - E_K)
Component sarcolemmal_calcium_pump
  values: K_mpCa = 0.0005 millimolar, I_pCa = 1.15 microA per microF
  i_p_Ca = I_pCa * Cai / (K_mpCa + Cai)
Component sodium_background_current
  values: g_Nab = 0.004 milliS per microF
  i_Na_b = g_Nab * (V - E_Na)
Component calcium_background_current
  values: g_Cab = 0.003016 milliS per microF
  E_Ca = R * T / (2 * F) * ln(Cao / Cai)
  i_Ca_b = g_Cab * (V - E_Ca)
Component sodium_potassium_pump
  values: I_NaK = 2.25 microA per microF, K_mNai = 10 millimolar, K_mKo = 1.5 millimolar
  sigma = 1 / 7 * (exp(Nao / 67.3) - 1)
  f_NaK = 1 / (1 + 0.1245 * exp((-0.1) * V * F / (R * T)) + 0.0365 * sigma * exp((-V) * F / (R * T)))
  i_NaK = I_NaK * f_NaK / (1 + (K_mNai / Nai)^2) / (1 + K_mKo / Ko)
Component non_specific_calcium_activated_current
  values: K_m_ns_Ca = 0.0012 millimolar
  P_ns_Ca = 1.75e-07
  I_ns_Na = P_ns_Ca * 1^2 * V * F^2 / (R * T) * (gamma_Nai * Nai * exp(1 * V * F / (R * T)) - gamma_Nao * Nao) / (exp(1 * V * F / (R * T)) - 1)
  I_ns_K = P_ns_Ca * 1^2 * V * F^2 / (R * T) * (gamma_Ki * Ki * exp(1 * V * F / (R * T)) - gamma_Ko * Ko) / (exp(1 * V * F / (R * T)) - 1)
  i_ns_Na = I_ns_Na * 1 / (1 + (K_m_ns_Ca / Cai)^3)
  i_ns_K = I_ns_K * 1 / (1 + (K_m_ns_Ca / Cai)^3)
  i_ns_Ca = i_ns_Na + i_ns_K
Component Na_Ca_exchanger
  values: c1 = 0.00025 microA per microF, c2 = 0.0001, gamma = 0.15
  i_NaCa = c1 * exp((gamma - 1) * V * F / (R * T)) * (exp(V * F / (R * T)) * Nai^3 * Cao - Nao^3 * Cai) / (1 + c2 * exp((gamma - 1) * V * F / (R * T)) * (exp(V * F / (R * T)) * Nai^3 * Cao + Nao^3 * Cai))
Component calcium_dynamics
  values: tau_tr = 120 ms, CSQN_max = 10 millimolar, K_mCSQN = 0.8 millimolar, K_mup = 0.00092 millimolar, I_up = 0.00875 millimolar per ms, Ca_NSR_max = 15 millimolar, CaT = 0.0354677 millimolar, Cao = 1.8 millimolar, JSR = 7.64464 millimolar, NSR = 3.35408 millimolar, K_mTRPN = 0.0005 millimolar, K_mCMDN = 0.00238 millimolar, TRPN_max = 0.07 millimolar, CMDN_max = 0.05 millimolar
  bjsr = CSQN_max + K_mCSQN + -JSR
  cjsr = K_mCSQN * JSR
  Ca_JSR = (sqrt(bjsr^2 + 4 * cjsr) - bjsr) / 2
  bmyo = CMDN_max + TRPN_max + K_mCMDN + K_mTRPN + -CaT
  cmyo = K_mCMDN * K_mTRPN + TRPN_max * K_mCMDN + CMDN_max * K_mTRPN + (-CaT) * (K_mTRPN + K_mCMDN)
  dmyo = (-K_mTRPN) * K_mCMDN * CaT
  Cai = 2 / 3 * sqrt(bmyo^2 - 3 * cmyo) * cos(arccos((9 * bmyo * cmyo - (2 * bmyo^3 + 27 * dmyo)) / (2 * sqrt((bmyo^2 - 3 * cmyo)^3))) / 3) - bmyo / 3
  i_up = I_up * Cai / (Cai + K_mup)
  K_leak = I_up / Ca_NSR_max
  i_leak = K_leak * NSR
  i_tr = (NSR - Ca_JSR) / tau_tr
  d(JSR)/dtime = i_tr - i_rel
  d(NSR)/dtime = (-i_tr) * V_JSR / V_NSR - i_leak + i_up
  d(CaT)/dtime = (-1) * A_cap * (i_CaCa + i_Ca_T + i_p_Ca + i_Ca_b + (-2) * i_NaCa) / (2 * V_myo * F) + i_rel * V_JSR / V_myo + (i_leak - i_up) * V_NSR / V_myo
Component CICR_current
  values: kappa = 0.125 mM per millivolt ms, tau = 4.75 ms, K_relss = 1 millimolar, qn = 9, i_rel = 0.000948968 millimolar per ms
  alpha_rel = kappa * tau
  I_relss = i_CaCa * alpha_rel / (1 + (K_relss / Ca_JSR)^qn)
  tau_rel = tau / (1 + 0.0123 / Ca_JSR)
  d(i_rel)/dtime = (-(I_relss + i_rel)) / tau_rel
Component ionic_concentrations
  values: Nai = 17.6117 millimolar, Nao = 140 millimolar, Ki = 136.517 millimolar, Ko = 5.4 millimolar
  d(Nai)/dtime = (-1) * (i_Na + i_CaNa + i_Na_b + i_ns_Na + i_NaCa * 3 + i_NaK * 3) * A_cap / (V_myo * F)
  d(Ki)/dtime = (-1) * (I_st + i_CaK + i_Kr + i_Ks + i_K1 + i_K_ATP + i_to + i_Kp + i_K_Na + i_ns_K + (-i_NaK) * 2) * A_cap / (V_myo * F)
Component geometry
  values: preplength = 0.1 mm, radius = 0.011 mm, A_cap = 0.0001534 cm2
  volume = pi * preplength * radius^2
  V_myo = 0.68 * volume
  V_JSR = 0.0048 * volume
  V_NSR = 0.0552 * volume

This is Updated previously modified (with Ito and Irel) Faber and Rudy 2000 model with a corrected description of T-type calcium current (CellML model).

Publication: PMID 25360118, PMID 10777735

In this version of the Faber and Rudy 2000 model of a mammalian ventricular cardiomyocyte, the ICaT is reformulated to describe the biophysical characteristics that are more commonly ascribed to this current. The CellML equations are validated using OpenCell and all units are consistent. The model can be run in both OpenCell (version 0.8) and OpenCOR (version 0.4) environments.
The original formulation of ICaT did not describe the current correctly so we replaced it with a new formulation. All the other model components, and the abstract below, remain the same as the modified Faber and Rudy 2000 model first translated by Catherine Lloyd based on the LRd07 Matlab code with the addition of a transient potassium current (Ito) and an updated Irel current.
ABSTRACT: Sodium overload of cardiac cells can accompany various pathologies and induce fatal cardiac arrhythmias. We investigate effects of elevated intracellular sodium on the cardiac action potential (AP) and on intracellular calcium using the Luo-Rudy model of a mammalian ventricular myocyte. The results are: 1) During rapid pacing, AP duration (APD) shortens in two phases, a rapid phase without Na(+) accumulation and a slower phase that depends on [Na(+)](i). 2) The rapid APD shortening is due to incomplete deactivation (accumulation) of I(Ks). 3) The slow phase is due to increased repolarizing currents I(NaK) and reverse-mode I(NaCa), secondary to elevated [Na(+)](i). 4) Na(+)-overload slows the rate of AP depolarization, allowing time for greater I(Ca(L)) activation; it also enhances reverse-mode I(NaCa). The resulting increased Ca(2+) influx triggers a greater [Ca(2+)](i) transient. 5) Reverse-mode I(NaCa) alone can trigger Ca(2+) release in a voltage and [Na(+)](i)-dependent manner. 6) During I(NaK) block, Na(+) and Ca(2+) accumulate and APD shortens due to enhanced reverse-mode I(NaCa); contribution of I(K(Na)) to APD shortening is negligible. By slowing AP depolarization (hence velocity) and shortening APD, Na(+)-overload acts to enhance inducibility of reentrant arrhythmias. Shortened APD with elevated [Ca(2+)](i) (secondary to Na(+)-overload) also predisposes the myocardium to arrhythmogenic delayed afterdepolarizations.
The references for the papers containing this information are cited below:
Computational modeling of inhibition of voltage-gated Ca channels: identification of different effects on uterine and cardiac action potentials. Wing-Chiu Tong, Iffath Ghouri and Michael J. Taggart, 2014, Frontiers in Physiology, 5, 399. PubMed ID: 25360118
Action potential and contractility changes in [Na(+)](i) overloaded cardiac myocytes: a simulation study, Gregory M. Faber and Yoram Rudy, 2000, Biophysical Journal, 78, 2392-2404. PubMed ID: 10777735